# BCL10
Organism: Homo sapiens
Identifier: O95999
Protein name: B-cell lymphoma/leukemia 10

Regulation collected from pathway and interaction resources:
1. MALT1 (Mucosa-associated lymphoid tissue lymphoma translocation protein 1) acts on BCL10 [BioGRID, HINT, HPRD, InnateDB, IntAct, KEGG, Lit-BM-17, NetPath, TCRcuration, Wang; PMID 19279678, 24130731, 11090634, 14695475, 15125833, 17948050, 18223652, 18806265, 19118383, 19444310, 21157432, 22267217, 22528498, 27070702, 27071417, 29953499, 30279415, 31774199, 33961781, 35658124, 11262391, 17189706, 21513986, 22658522, 23690623, 25548215, 25569716, 25748427, 27777308, 15122200, 15520247, 16356856, 23109003]
2. CARD11 (Caspase recruitment domain-containing protein 11) activates BCL10 [BioGRID, HINT, HPRD, InnateDB, IntAct, Lit-BM-17, NetPath, SIGNOR, SPIKE, Wang; PMID 19815501, 11278692, 11356195, 12154360, 17948050, 19118383, 19444310, 21157432, 22528498, 24074955, 18625728, 18806265, 21513986, 23690623, 25548215, 27777308, 15122200, 16186825, 12356734, 15699074]
3. IKBKG (NF-kappa-B essential modulator) activates BCL10 [BioGRID, HINT, HPRD, InnateDB, IntAct, SIGNOR, SPIKE; PMID 19897484, 14695475, 15184390, 17363905, 18287044, 27070702]
4. AKT1 (RAC-alpha serine/threonine-protein kinase) acts on BCL10 [HINT, HPRD, InnateDB, IntAct, Lit-BM-17, PhosphoPoint, PhosphoSite, REACH, RLIMS-P, SPIKE, iPTMnet; PMID 16280327, 24412244, 20466000, 32426333, 17145710]
5. IKBKB (Inhibitor of nuclear factor kappa-B kinase subunit beta) activates BCL10 [HINT, PhosphoSite, REACH, SIGNOR, Sparser, Wang, iPTMnet; PMID 14695475, 17213322, 16818229, 17052756, 21199863]
6. CARD9 (Caspase recruitment domain-containing protein 9) activates BCL10 [BioGRID, HINT, HPRD, InnateDB, KEGG, Lit-BM-17, SIGNOR; PMID 28765954, 11053425, 22267217, 22423967]
7. BCL3 (B-cell lymphoma 3 protein) inhibits BCL10 [InnateDB, SPIKE, Wang; PMID 16280327, 20235165, 17145710]
8. CHUK (Inhibitor of nuclear factor kappa-B kinase subunit alpha) acts on BCL10 [HINT, HPRD, PhosphoPoint; PMID 11113112, 14695475, 22547678]
9. MAP3K7 (Mitogen-activated protein kinase kinase kinase 7) acts on BCL10 [HPRD, InnateDB, KEGG, NetPath, PhosphoPoint, Wang; PMID 16186825, 16831874, 17189706]
10. RIPK2 (Receptor-interacting serine/threonine-protein kinase 2) activates BCL10 [HPRD, NetPath, PhosphoPoint, SPIKE, Wang; PMID 14638696, 10825200, 14695475]
11. BIRC3 (Baculoviral IAP repeat-containing protein 3) activates BCL10 [Cui2007, HINT, Wang; PMID 16395405, 33961781]
12. ATM (Serine-protein kinase ATM) activates BCL10 [REACH, SIGNOR, Sparser; PMID 24732096]
13. CARD19 (Caspase recruitment domain-containing protein 19) inhibits BCL10 [DOMINO, HPRD, IntAct, Lit-BM-17, SPIKE, Wang; PMID 15637807]
14. ITCH (E3 ubiquitin-protein ligase Itchy homolog) inhibits BCL10 [SIGNOR; PMID 15082780]
15. RNF8 (E3 ubiquitin-protein ligase RNF8) activates BCL10 [SIGNOR; PMID 24732096]
16. SOCS3 (Suppressor of cytokine signaling 3) inhibits BCL10 [HPRD, Wang; PMID 15213237]
17. TLR4 (Toll-like receptor 4) activates BCL10 [HPRD, Wang; PMID 15213237]
18. Signalling regulators without a cited paper, each acts on BCL10: CAMK2A [iPTMnet]
19. Signalling regulators without a cited paper, each activates BCL10: TNF [Wang]
20. AR (Androgen receptor) regulates transcription of BCL10 [HTRIdb; PMID 20610535]
21. hsa-miR-106a targets the mRNA of BCL10 [miRTarBase; PMID 23807165]
22. hsa-miR-155-5p targets the mRNA of BCL10 [miRTarBase; PMID 32042774]
23. Phosphorylation at Thr91 by ATM [REACH, SIGNOR, Sparser; PMID 24732096]
24. Phosphorylation at Ser134 by IKBKB [PhosphoSite, REACH, SIGNOR, Sparser; PMID 17052756, 16818229]
25. Phosphorylation at Ser136 by IKBKB [PhosphoSite, SIGNOR; PMID 16818229]
26. Phosphorylation at Ser138 by IKBKB [PhosphoSite, SIGNOR; PMID 16818229]
27. Phosphorylation at Ser141 by IKBKB [PhosphoSite, SIGNOR; PMID 16818229]
28. Phosphorylation at Ser144 by IKBKB [PhosphoSite, SIGNOR; PMID 16818229]
29. Phosphorylation at Ser218 by AKT1 [PhosphoSite, REACH, RLIMS-P; PMID 16280327, 32426333]
30. Phosphorylation at Ser231 by AKT1 [PhosphoSite, REACH; PMID 16280327, 32426333]
31. Binding partners, no direction known: BCL10 [BioGRID, HINT, HPRD, HuRI, InnateDB, IntAct, NetPath; PMID 29382759, 10187771, 14695475, 15125833, 24074955, 35658124, 35727133, 25416956, 32296183, 15122200, 16186825]; CARD10 [HPRD, InnateDB, Lit-BM-17; PMID 11259443, 11387339]; CARD14 [HPRD, Lit-BM-17; PMID 11278692]; COG6 [HuRI, IntAct; PMID 27107012, 32296183]; PRKCQ [SPIKE; PMID 14673152, 17363905, 21487479]; TRAF2 [HINT, HPRD, HuRI, IntAct, Lit-BM-17, SPIKE; PMID 10753917, 25910212, 33961781, 25416956, 32296183, 11466612, 16713569]; TRAF6 [InnateDB, Wang; PMID 16920630]; UBE2N [HPRD, InnateDB; PMID 14695475]; UBE2V2 [HPRD, InnateDB; PMID 14695475]

Intercellular roles and location: intracellular
NetPath pathways: B cell receptor (BCR); T Cell Receptor (TCR)
SignaLink pathways: B-cell receptor; T-cell receptor